Organism: Homo sapiens
Source: DisGeNet, disease

Members (13):
1. AHR, BDNF, CHRNA3, CHRNA5, CHRNA7, CXCL8, CYP2A6, DRD2, IL6, LCP1, LYSMD3, PLEKHG1, RPTOR

Category: Nicotine Dependence